Silicates
Mus musculus, Comparative Toxicogenomics Database, MeSH D017640

Silicates results in increased expression of mRNA:
- Fos, Fosl1, Jun, Junb (PMID 11280724)

Silicates results in increased phosphorylation of protein:
- Mapk1, Mapk3, Mapk9 (PMID 11280724)

Interactions in context:
- Silicates results in increased phosphorylation of and results in increased activity of MAPK8 protein (PMID 11280724)
